Type: protein
Organism: Homo sapiens

Curated causal relations that act on it:
- NF1 (Neurofibromin) up-regulates [this protein] (indirect).
  Evidence (PMID 24431436; Homo sapiens, neuron): Nf1encodes neurofibromin, a protein with multiple functions including ras inactivation (ras gtpase-activating protein or rasgap) and adenylyl cyclase (ac) activation

Regulated entity: ADCY8
Identifier: P40145
Protein name: Adenylate cyclase type 8